Left side:
- 4-hydroxyphenylacetyl-CoA [4-hydroxyphenylacetyl-CoA(4−)]: CHEBI:189557; formula C29H38N7O18P3S, charge -4; SMILES CC(C)(COP(=O)([O-])OP(=O)([O-])OC[C@H]1O[C@@H](n2cnc3c(N)ncnc32)[C@H](O)[C@@H]1OP(=O)([O-])[O-])[C@@H](O)C(=O)NCCC(=O)NCCSC(=O)Cc1ccc(O)cc1
- H2O [water]: CHEBI:15377; formula H2O, charge 0; SMILES O
Right side:
- 4-hydroxyphenylacetate: CHEBI:48999; formula C8H7O3, charge -1; SMILES O=C([O-])Cc1ccc(O)cc1
- CoA [coenzyme A(4−)]: CHEBI:57287; formula C21H32N7O16P3S, charge -4; SMILES CC(C)(COP(=O)([O-])OP(=O)([O-])OC[C@H]1O[C@@H](n2cnc3c(N)ncnc32)[C@H](O)[C@@H]1OP(=O)([O-])[O-])[C@@H](O)C(=O)NCCC(=O)NCCS
- H(+) [hydron]: CHEBI:15378; formula H, charge 1; SMILES [H+]
Reaction SMILES (left to right): CC(C)(COP(=O)([O-])OP(=O)([O-])OC[C@H]1O[C@@H](N2C=NC3=C2N=CN=C3N)[C@H](O)[C@@H]1OP(=O)([O-])[O-])[C@@H](O)C(=O)NCCC(=O)NCCSC(=O)CC1=CC=C(O)C=C1.[H]O[H]>>O=C([O-])CC1=CC=C(O)C=C1.CC(C)(COP(=O)([O-])OP(=O)([O-])OC[C@H]1O[C@@H](N2C=NC3=C2N=CN=C3N)[C@H](O)[C@@H]1OP(=O)([O-])[O-])[C@@H](O)C(=O)NCCC(=O)NCCS.[H+]
Status: approved, chemically balanced.

Literature: PMID:16464851

These participants make up RHEA:70411: 4-hydroxyphenylacetyl-CoA + H2O = 4-hydroxyphenylacetate + CoA + H(+)
Gene Ontology function: GO:0016289 acyl-CoA hydrolase activity
Specific form of: an acyl-CoA + H2O = a carboxylate + CoA + H(+) (RHEA:70423)
